2–3% of glucose entering the cell is diverted from glycolysis into the hexosamine biosynthetic pathway (HBP)
The post-translational modification O-GlcNAc is a sensor and regulator of metabolism. Murielle M. Morales, et al. Open Biol. 2024 Oct;14(10). PMC11523104, F1

2–3% of glucose entering the cell is diverted from glycolysis into the hexosamine biosynthetic pathway (HBP). The end product of the HBP is UDP-GlcNAc, the high energy donor sugar used by OGT to transfer O-GlcNAc onto protein substrates. When OGA removes O-GlcNAc from proteins, GlcNAc can then by recycled through the GlcNAc salvage pathway which eventually converges with the HBP

Possible Homo sapiens genes, matched automatically to the figure's text: NAGK, OGT, OGA
